MNXR206649: reaction in the MetaNetX namespace

Reaction: 3(S)-hydroxy-tetracosa-12,15,18,21-all-cis-tetraenoyl-CoA (MNXM1560352) = trans,cis,cis,cis,cis-2,12,15,18,21-tetracosapentaenoyl-CoA (MNXM1560354) + H2O (WATER)
Mass and charge balanced.

The same reaction in each source database:
- VMH RE3176C: 3(S)-hydroxy-tetracosa-12,15,18,21-all-cis-tetraenoyl-CoA => Water + trans,cis,cis,cis,cis-2,12,15,18,21-tetracosapentaenoyl-CoA
- VMH RE3176R: 3(S)-hydroxy-tetracosa-12,15,18,21-all-cis-tetraenoyl-CoA => Water + trans,cis,cis,cis,cis-2,12,15,18,21-tetracosapentaenoyl-CoA
